Organism: Saccharomyces cerevisiae S288C
Source: YMDB

Proteins:
Phosphoribosylglycinamide formyltransferase (ADE8, YDR408C, P04161); Aminodeoxychorismate synthase (ABZ1, YNR033W, P37254); Dihydrofolate reductase (DFR1, YOR236W, P07807); Folylpolyglutamate synthase 1 (FOL3, YMR113W, Q12676); C-1-tetrahydrofolate synthase, mitochondrial (MIS1, YBR084W, P09440); GTP cyclohydrolase 1 (FOL2, YGR267C, P51601); Folic acid synthesis protein FOL1 (FOL1, YNL256W, P53848); Aminodeoxychorismate lyase (ABZ2, YMR289W, Q03266)

Metabolites:
5'-Phosphoribosyl-N-formylglycinamide; L-Glutamine; N10-Formyl-THF; Adenosine monophosphate; Adenosine triphosphate; Tetrahydrofolic acid; Chorismate; 2-amino-6-(hydroxymethyl)-7,8-dihydropteridin-4-ol; Pyruvic acid; 5,10-Methenyltetrahydrofolic acid; Pyrophosphate; L-Glutamic acid; 7,8-Dihydropteroic acid; 4-amino-4-deoxychorismic acid; Glycolaldehyde; Formic acid; NADPH; NADP; 5,6,7,8-Tetrahydrofolic acid; 4-Aminobenzoic acid; 10-Formyltetrahydrofolic acid; GTP; 7,8-dihydroneopterin 3'-triphosphate; 7,8-Dihydroneopterin; 7,8-dihydroneopterin 3'-phosphate; N(2)-formyl-N(1)-(5-phospho-D-ribosyl)glycinamide; hydron; water; phosphate; ADP; 4-amino-4-deoxychorismate; (2-amino-4-hydroxy-7,8-dihydropteridin-6-yl)methyl diphosphate; 7,8-dihydrofolate monoglutamate

Reactions of these enzymes among the pathway's metabolites:
1. Chorismate + L-Glutamine => L-Glutamic acid + 4-amino-4-deoxychorismate; enzyme: Aminodeoxychorismate synthase (ABZ1)
2. 4-amino-4-deoxychorismate => 4-Aminobenzoic acid + hydron + Pyruvic acid; enzyme: Aminodeoxychorismate lyase (ABZ2)
3. Chorismate + L-Glutamine => 4-amino-4-deoxychorismic acid + L-Glutamic acid; enzyme: Aminodeoxychorismate synthase (ABZ1)
4. 4-amino-4-deoxychorismic acid => Pyruvic acid + hydron + 4-Aminobenzoic acid; enzyme: Aminodeoxychorismate lyase (ABZ2)
5. 5,10-Methenyltetrahydrofolic acid + water => N10-Formyl-THF + hydron; enzyme: C-1-tetrahydrofolate synthase, mitochondrial (MIS1)
6. N10-Formyl-THF + 5'-Phosphoribosyl-N-formylglycinamide => Tetrahydrofolic acid + 5'-Phosphoribosyl-N-formylglycinamide; enzyme: Phosphoribosylglycinamide formyltransferase (ADE8)
7. N10-Formyl-THF + ADP + phosphate => Adenosine triphosphate + Formic acid + Tetrahydrofolic acid; enzyme: C-1-tetrahydrofolate synthase, mitochondrial (MIS1)
8. Adenosine triphosphate + 5,6,7,8-Tetrahydrofolic acid + Formic acid => N10-Formyl-THF + phosphate + ADP; enzyme: C-1-tetrahydrofolate synthase, mitochondrial (MIS1)
9. 7,8-Dihydroneopterin => Glycolaldehyde + 2-amino-6-(hydroxymethyl)-7,8-dihydropteridin-4-ol; enzyme: Folic acid synthesis protein FOL1 (FOL1)
10. 2-amino-6-(hydroxymethyl)-7,8-dihydropteridin-4-ol + Adenosine triphosphate => Adenosine monophosphate + hydron + (2-amino-4-hydroxy-7,8-dihydropteridin-6-yl)methyl diphosphate; enzyme: Folic acid synthesis protein FOL1 (FOL1)
11. (2-amino-4-hydroxy-7,8-dihydropteridin-6-yl)methyl diphosphate + 4-Aminobenzoic acid => Pyrophosphate + 7,8-Dihydropteroic acid; enzyme: Folic acid synthesis protein FOL1 (FOL1)
12. 7,8-Dihydropteroic acid + Adenosine triphosphate + L-Glutamic acid => ADP + phosphate + hydron + 7,8-dihydrofolate monoglutamate; enzyme: Folylpolyglutamate synthase 1 (FOL3)
13. 7,8-dihydrofolate monoglutamate + hydron + NADPH => NADP + Tetrahydrofolic acid; enzyme: Dihydrofolate reductase (DFR1)
14. 7,8-Dihydropteroic acid + Adenosine triphosphate + L-Glutamic acid => Adenosine diphosphate + Phosphate + Hydrogen Ion + 7,8-dihydrofolate monoglutamate; enzyme: Folylpolyglutamate synthase 1 (FOL3)
15. 2-amino-6-(hydroxymethyl)-7,8-dihydropteridin-4-ol + 4-Aminobenzoic acid => water + 7,8-Dihydropteroic acid; enzyme: Folic acid synthesis protein FOL1 (FOL1)

Pathway: tetrahydrofolate biosynthesis (PW002417)